JAK/STAT signaling pathway: from bench to clinic
The JAK/STAT signaling pathway: from bench to clinic. Xiaoyi Hu, et al. Signal Transduct Target Ther. 2021;6:402. PMC8617206, F4

Signaling cross-talk between JAK/STAT and other pathways. (1) STAT3-p300- SMAD1 forms a complex to induce astrocyte differentiation; (2) JAK1 binds to TGFβRI and activates STAT3; (3) TGF-β also activates STAT3 via SMAD-dependent manner. (4) STAT3 inhibits SMAD3–SMAD4 complex formation and suppress SMAD3-DNA binding; (5) SMAD3 inhibits STAT3 activation via recruiting PIAS3 to STAT3; (6) TGF-β blocks IL-12 mediated JAK2 and TYK2 tyrosine phosphorylation; (7) Notch signaling suppresses JAK/STAT activation by interfering with STAT translocation to the DNA domain, and signals of JAK/STAT inhibited Notch signaling conversely. (8) Hes proteins directly bind to STAT3 and induce phosphorylation by recruiting JAK2; (9) STAT5 direct interacts with PI3K; (10) STAT5 upregulates the expression of p85α (Pik3r1), p110α (Pik3ca), and AKT1; (11) STAT3 drives the hyperacetylation of RelA via interacting with p300; (12) cyclooxygenase-2, IL-17, IL-21, and IL-23 encoded by NF-κB activate STAT3; (13) NF-κB preceded ISGF3 (a complex containing STAT1, STAT2, and IRF9 subunits) at the Nos2 promoter, thus regulating nitric oxide synthase expression; (14) IRF9-STAT1-STAT2 trimeric complex induce gene expression; (15) STAT1 regulates IRF8 synthesis; (16) STAT5 suppresses IRF8 activity; (17) STAT1 and IRF1 synergistic induce IFNγ-induced gene transcription; (18) IRF8 increases IFNγ-induced gene transcription mediated by STAT1 and IRF1. Created with BioRender.com

Automatic matches of the figure's words to Homo sapiens gene names (unchecked): STAT3, STAT6, SMAD1, IRF9, STAT1, STAT2, PIAS3, AKT1
